Zur regulon
Edwardsiella tarda EIB202, RegPrecise 3

Biological process: Zinc homeostasis
Effector: Zinc ion, (Zn2+)
Regulator family: FUR
Regulator locus tag: ETAE_0232
Regulog: Zur - Enterobacteriales
Regulator type: Transcription factor
Regulation mode: repressor
Size: 4 genes in 3 operons
Method: comparative genomics reconstruction; positions are relative to the first gene's start codon

Regulated operons:
Operon znuC-znuB
  Site: GAAACGTTATATTATAACATTCC at -72 (score 6.7)
  znuC (ETAE_1442): high-affinity zinc ABC transporter, ATP-binding protein
  znuB (ETAE_1441): high-affinity zinc ABC transporter, membrane component
Operon znuA
  Site: GGAATGTTATAATATAACGTTTC at -50 (score 6.6)
  znuA (ETAE_1443): high-affinity zinc ABC transporter, substrate-binding protein
Operon rpmJ2
  Site: GTATTGTTATAACATAACATATG at -148 (score 5.9)
  rpmJ2 (ETAE_1964): 50S ribosomal protein L36 paralog
